Regulon: CPAR2_803820 regulon
Organism: Candida parapsilosis CDC317
Source: YEASTRACT+ (part 3 of 4)
Targets: 4735 genes: 0 with DNA binding evidence, 4735 with expression evidence, 0 with both
Sign: positive means that the factor raises the gene's expression
Systematic name: CPAR2_803820

CPAR2_407490, CPAR2_407550, CPAR2_407620, CPAR2_407650, CPAR2_407680, CPAR2_407760, CPAR2_407770, CPAR2_407810, CPAR2_407860, CPAR2_407870, CPAR2_407890, CPAR2_407900, CPAR2_500030, CPAR2_500090, CPAR2_500190, CPAR2_500220, CPAR2_500250, CPAR2_500400, CPAR2_500420, CPAR2_500530, CPAR2_500550, CPAR2_500580, CPAR2_500610, CPAR2_500650, CPAR2_500720,
CPAR2_500740, CPAR2_500770, CPAR2_500880, CPAR2_500940, CPAR2_501030, CPAR2_501040, CPAR2_501050, CPAR2_501130, CPAR2_501200, CPAR2_501250, CPAR2_501260, CPAR2_501270, CPAR2_501320, CPAR2_501330, CPAR2_501350, CPAR2_501440, CPAR2_501460, CPAR2_501590, CPAR2_501610, CPAR2_501620, CPAR2_501630, CPAR2_501690, CPAR2_501820, CPAR2_501830, CPAR2_501860,
CPAR2_501890, CPAR2_501950, CPAR2_501960, CPAR2_501970, CPAR2_501980, CPAR2_502040, CPAR2_502050, CPAR2_502060, CPAR2_502190, CPAR2_502250, CPAR2_502280, CPAR2_502290, CPAR2_502320, CPAR2_502350, CPAR2_502370, CPAR2_502430, CPAR2_502440, CPAR2_502490, CPAR2_502510, CPAR2_502530, CPAR2_502540, CPAR2_502560, CPAR2_502570, CPAR2_502620, CPAR2_502690,
CPAR2_502740, CPAR2_502750, CPAR2_502810, CPAR2_502830, CPAR2_502860, CPAR2_503000, CPAR2_503020, CPAR2_503050, CPAR2_503120, CPAR2_503140, CPAR2_503230, CPAR2_503310, CPAR2_503350, CPAR2_503360, CPAR2_503420, CPAR2_503440, CPAR2_503500, CPAR2_503510, CPAR2_503560, CPAR2_503600, CPAR2_503700, CPAR2_503740, CPAR2_503760, CPAR2_503820, CPAR2_503910,
CPAR2_503930, CPAR2_503970, CPAR2_504020, CPAR2_504040, CPAR2_504060, CPAR2_504070, CPAR2_504090, CPAR2_504110, CPAR2_504170, CPAR2_504180, CPAR2_504190, CPAR2_600030, CPAR2_600080, CPAR2_600110, CPAR2_600180, CPAR2_600210, CPAR2_600220, CPAR2_600240, CPAR2_600250, CPAR2_600320, CPAR2_600330, CPAR2_600350, CPAR2_600400, CPAR2_600500, CPAR2_600510,
CPAR2_600520, CPAR2_600530, CPAR2_600560, CPAR2_600600, CPAR2_600790, CPAR2_600840, CPAR2_600860, CPAR2_600880, CPAR2_600920, CPAR2_600940, CPAR2_600950, CPAR2_600990, CPAR2_601100, CPAR2_601110, CPAR2_601130, CPAR2_601140, CPAR2_601180, CPAR2_601220, CPAR2_601240, CPAR2_601260, CPAR2_601270, CPAR2_601280, CPAR2_601360, CPAR2_601430, CPAR2_601460,
CPAR2_601530, CPAR2_601550, CPAR2_601620, CPAR2_601710, CPAR2_601780, CPAR2_601890, CPAR2_601930, CPAR2_602000, CPAR2_602020, CPAR2_602030, CPAR2_602040, CPAR2_602090, CPAR2_602110, CPAR2_602120, CPAR2_602160, CPAR2_602290, CPAR2_602300, CPAR2_602310, CPAR2_602320, CPAR2_602330, CPAR2_602350, CPAR2_602370, CPAR2_602420, CPAR2_602440, CPAR2_602510,
CPAR2_602520, CPAR2_602540, CPAR2_602560, CPAR2_602580, CPAR2_602590, CPAR2_602620, CPAR2_602730, CPAR2_602770, CPAR2_602800, CPAR2_602890, CPAR2_602960, CPAR2_603000, CPAR2_603020, CPAR2_603050, CPAR2_603070, CPAR2_603100, CPAR2_603120, CPAR2_603240, CPAR2_603300, CPAR2_603310, CPAR2_603350, CPAR2_603360, CPAR2_603400, CPAR2_603430, CPAR2_603440,
CPAR2_603450, CPAR2_603490, CPAR2_603520, CPAR2_603550, CPAR2_603670, CPAR2_603720, CPAR2_700070, CPAR2_700090, CPAR2_700140, CPAR2_700150, CPAR2_700170, CPAR2_700180, CPAR2_700210, CPAR2_700250, CPAR2_700290, CPAR2_700300, CPAR2_700340, CPAR2_700360, CPAR2_700390, CPAR2_700430, CPAR2_700450, CPAR2_700480, CPAR2_700530, CPAR2_700590, CPAR2_700690,
CPAR2_700720, CPAR2_700740, CPAR2_700810, CPAR2_700820, CPAR2_700830, CPAR2_700850, CPAR2_700860, CPAR2_700960, CPAR2_701010, CPAR2_701090, CPAR2_701170, CPAR2_701200, CPAR2_701280, CPAR2_701290, CPAR2_701320, CPAR2_701360, CPAR2_701420, CPAR2_701470, CPAR2_701650, CPAR2_701710, CPAR2_701740, CPAR2_701760, CPAR2_701840, CPAR2_702000, CPAR2_702010,
CPAR2_702090, CPAR2_702110, CPAR2_702150, CPAR2_702170, CPAR2_702190, CPAR2_702200, CPAR2_702220, CPAR2_702240, CPAR2_702280, CPAR2_702290, CPAR2_702310, CPAR2_702320, CPAR2_702380, CPAR2_702390, CPAR2_702510, CPAR2_702530, CPAR2_702560, CPAR2_702600, CPAR2_702630, CPAR2_702640, CPAR2_702650, CPAR2_702670, CPAR2_702680, CPAR2_702750, CPAR2_702820,
CPAR2_702830, CPAR2_702890, CPAR2_702900, CPAR2_702990, CPAR2_703010, CPAR2_703050, CPAR2_703060, CPAR2_703130, CPAR2_703150, CPAR2_703160, CPAR2_703270, CPAR2_703280, CPAR2_703290, CPAR2_703440, CPAR2_703460, CPAR2_703470, CPAR2_703490, CPAR2_703500, CPAR2_703520, CPAR2_703540, CPAR2_703550, CPAR2_703740, CPAR2_703780, CPAR2_703850, CPAR2_703860,
CPAR2_703930, CPAR2_703960, CPAR2_703980, CPAR2_704020, CPAR2_704040, CPAR2_704050, CPAR2_704080, CPAR2_704090, CPAR2_704150, CPAR2_704180, CPAR2_704190, CPAR2_704230, CPAR2_704240, CPAR2_704250, CPAR2_704310, REP1, CPAR2_800220, CPAR2_800270, CPAR2_800310, CPAR2_800370, CPAR2_800380, CPAR2_800400, CPAR2_800620, CPAR2_800640, CPAR2_800660,
CPAR2_800670, CPAR2_800710, CPAR2_800730, CPAR2_800750, CPAR2_800770, CPAR2_800820, CPAR2_800850, CPAR2_800870, CPAR2_800940, CPAR2_800980, CPAR2_800990, CPAR2_801000, CPAR2_801030, CPAR2_801070, CPAR2_801120, CPAR2_801130, CPAR2_801140, CPAR2_801150, CPAR2_801170, CPAR2_801190, CPAR2_801220, CPAR2_801250, CPAR2_801310, CPAR2_801370, CPAR2_801380,
CPAR2_801520, CPAR2_801530, CPAR2_801540, CPAR2_801570, CPAR2_801630, CPAR2_801720, CPAR2_801740, FAD3, CPAR2_801870, CPAR2_801900, CPAR2_801920, CPAR2_801940, CPAR2_801960, CPAR2_802000, CPAR2_802030, CPAR2_802040, CPAR2_802060, CPAR2_802100, CPAR2_802110, CPAR2_802160, CPAR2_802190, CPAR2_802200, CPAR2_802210, CPAR2_802220, CPAR2_802250,
CPAR2_802270, CPAR2_802280, CPAR2_802290, CPAR2_802320, CPAR2_802330, CPAR2_802340, CPAR2_802350, CPAR2_802380, CPAR2_802390, CPAR2_802440, CPAR2_802550, CPAR2_802570, CPAR2_802680, CPAR2_802740, CPAR2_802750, CPAR2_802790, CPAR2_802810, CPAR2_802850, CPAR2_802860, CPAR2_802920, CPAR2_802960, CPAR2_802980, CPAR2_802990, CPAR2_803090, CPAR2_803140,
CPAR2_803150, CPAR2_803170, CPAR2_803240, CPAR2_803245, CPAR2_803250, CPAR2_803270, CPAR2_803280, CPAR2_803300, CPAR2_803450, CPAR2_803460, CPAR2_803590, CPAR2_803620, CPAR2_803660, CPAR2_803750, CPAR2_803780, CPAR2_803820, CPAR2_803970, CPAR2_803980, CPAR2_804100, CPAR2_804110, CPAR2_804150, CPAR2_804200, CPAR2_804320, CPAR2_804330, CPAR2_804350,
CPAR2_804360, CPAR2_804400, CPAR2_804440, CPAR2_804560, CPAR2_804620, CPAR2_804760, CPAR2_804790, CPAR2_804830, CPAR2_804840, CPAR2_804850, CPAR2_804910, CPAR2_804930, CPAR2_804940, CPAR2_805010, CPAR2_805050, CPAR2_805060, CPAR2_805070, CPAR2_805120, CPAR2_805200, CPAR2_805210, CPAR2_805250, CPAR2_805260, CPAR2_805280, CPAR2_805320, CPAR2_805330,
CPAR2_805340, CPAR2_805370, CPAR2_805430, CPAR2_805440, CPAR2_805480, CPAR2_805530, CPAR2_805550, CPAR2_805570, CPAR2_805610, CPAR2_805620, CPAR2_805680, CPAR2_805740, CPAR2_805760, CPAR2_805810, CPAR2_805860, CPAR2_805920, CPAR2_805950, CPAR2_805960, CPAR2_805980, CPAR2_806000, CPAR2_806010, CPAR2_806150, CPAR2_806170, CPAR2_806180, CPAR2_806200,
CPAR2_806220, CPAR2_806300, CPAR2_806310, CPAR2_806320, CPAR2_806350, CPAR2_806360, CPAR2_806400, CPAR2_806460, CPAR2_806510, CPAR2_806520, CPAR2_806560, CPAR2_806710, CPAR2_806730, CPAR2_806760, CPAR2_806790, CPAR2_806800, CPAR2_806850, CPAR2_806930, CPAR2_806950, CPAR2_806970, CPAR2_807010, CPAR2_807040, CPAR2_807080, CPAR2_807220, CPAR2_807240,
CPAR2_807340, CPAR2_807350, CPAR2_807380, CPAR2_807420, CPAR2_807450, CPAR2_807580, CPAR2_807590, CPAR2_807600, CPAR2_807610, CPAR2_807620, CPAR2_807630, CPAR2_807650, CPAR2_807670, CPAR2_807680, CPAR2_807700, CPAR2_807710, CPAR2_807750, CPAR2_807760, CPAR2_807800, CPAR2_807960, CPAR2_807990, CPAR2_808010, CPAR2_808020, CPAR2_808030, CPAR2_808050,
CPAR2_808090, CPAR2_808130, CPAR2_808140, CPAR2_808180, CPAR2_808190, CPAR2_808210, CPAR2_808240, CPAR2_808250, CPAR2_808260, CPAR2_808290, CPAR2_808440, CPAR2_808490, CPAR2_808500, CPAR2_808520, CPAR2_808540, CPAR2_808660, CPAR2_808720, CPAR2_808780, CPAR2_808790, CPAR2_808830, CPAR2_808910, CPAR2_808950, CPAR2_808960, CPAR2_808980, CPAR2_809000,
CPAR2_809010, CPAR2_809030, CPH1, CapafMp05, CapafMp06, CapafMp06.1, CapafMp06.2, CapafMr01, CapafMr02, DAC1, EFG1, FPH1, GAP2, GCF1, GCV1, HGC1, HIP1, HSP60, ICL1, KGD2, MBF1, MDJ1, MDR1, MGE1, MNT2,
MTP1, NAR1, OYE32, PCL5, PGA30, PTR2, RBT1, REI1, RHD3, RPA190, SADH, SFC1, TYS1, YHM2

RNA-seq analysis - WT vs TF Under-expression (indirect evidence; PMID 31619502). Strain ELY194. Condition: Grown for 36 hours in SC medium at 30 ºC in the absence/presence of 100 ng/mL of doxycycline. Transcription factor promotor switch to tetO in the absence versus presence of doxycycline. Genes positively regulated (1595):
ACB1, ADH, ADH1, ALD5, AOX2, ATP1, CDR1, CHA1, CIT1, COX4, CPAR2_100040, CPAR2_100060, CPAR2_100100, CPAR2_100160, CPAR2_100210, CPAR2_100270, CPAR2_100390, HBT4, HBT3, CPAR2_100500, CPAR2_100530, CPAR2_100620, CPAR2_100750, CPAR2_100770, CPAR2_100800,
CPAR2_100820, CPAR2_100830, CPAR2_100840, CPAR2_100880, CPAR2_100890, CPAR2_100940, CPAR2_100960, CPAR2_101070, CPAR2_101080, CPAR2_101110, CPAR2_101120, CPAR2_101160, CPAR2_101170, CPAR2_101200, CPAR2_101210, CPAR2_101230, CPAR2_101250, CPAR2_101310, CPAR2_101350, CPAR2_101370, CPAR2_101470, CPAR2_101480, CPAR2_101510, CPAR2_101550, CPAR2_101580,
CPAR2_101590, CPAR2_101600, CPAR2_101610, CPAR2_101620, CPAR2_101630, CPAR2_101650, CPAR2_101670, CPAR2_101680, CPAR2_101700, CPAR2_101740, CPAR2_101770, CPAR2_101780, CPAR2_101790, CPAR2_101800, CPAR2_101810, CPAR2_101890, CPAR2_101910, CPAR2_101950, CPAR2_102000, CPAR2_102060, CPAR2_102070, CPAR2_102080, CPAR2_102090, CPAR2_102100, CPAR2_102140,
CPAR2_102150, CPAR2_102170, CPAR2_102250, CPAR2_102270, CPAR2_102330, CPAR2_102340, CPAR2_102350, CPAR2_102360, CPAR2_102370, CPAR2_102450, CPAR2_102480, CPAR2_102550, CPAR2_102570, CPAR2_102770, CPAR2_102780, CPAR2_102830, CPAR2_102860, CPAR2_102890, CPAR2_102930, CPAR2_103070, CPAR2_103080, CPAR2_103090, CPAR2_103140, CPAR2_103260, CPAR2_103310,
CPAR2_103360, CPAR2_103380, CPAR2_103390, CPAR2_103400, CPAR2_103410, CPAR2_103440, CPAR2_103450, CPAR2_103520, CPAR2_103530, CPAR2_103540, CPAR2_103550, CPAR2_103590, CPAR2_103600, CPAR2_103610, CPAR2_103750, CPAR2_103810, CPAR2_103840, CPAR2_103870, CPAR2_103920, CPAR2_103930, CPAR2_104000, CPAR2_104040, CPAR2_104140, CPAR2_104160, CPAR2_104200,
CPAR2_104290, CPAR2_104310, CPAR2_104360, CPAR2_104380, CPAR2_104440, CPAR2_104450, CPAR2_104460, CPAR2_104530, CPAR2_104540, CPAR2_104650, CPAR2_104670, CPAR2_104730, CPAR2_104920, CPAR2_104940, CPAR2_105010, CPAR2_105050, CPAR2_105060, CPAR2_105090, CPAR2_105130, CPAR2_105160, CPAR2_105170, CPAR2_105180, CPAR2_105230, CPAR2_105280, CPAR2_105330,
CPAR2_105360, CPAR2_105380, CPAR2_105400, CPAR2_105440, CPAR2_105480, CPAR2_105490, CPAR2_105500, CPAR2_105510, CPAR2_105520, CPAR2_105690, CPAR2_105700, CPAR2_105760, CPAR2_105780, CPAR2_105790, CPAR2_105850, CPAR2_106010, CPAR2_106015, CPAR2_106040, CPAR2_106050, CPAR2_106080, CPAR2_106110, CPAR2_106120, CPAR2_106200, CPAR2_106210, CPAR2_106260,
CPAR2_106280, CPAR2_106290, CPAR2_106310, CPAR2_106390, CPAR2_106420, CPAR2_106430, CPAR2_106670, CPAR2_106690, CPAR2_106700, CPAR2_106770, CPAR2_106790, CPAR2_106800, CPAR2_106820, CPAR2_106850, CPAR2_106890, CPAR2_106980, CPAR2_107050, CPAR2_107070, CPAR2_107080, CPAR2_107110, CPAR2_107140, CPAR2_107160, CPAR2_107170, CPAR2_107290, CPAR2_107350,
CPAR2_107390, CPAR2_107450, CPAR2_107460, CPAR2_107530, CPAR2_107580, CPAR2_107590, CPAR2_107690, CPAR2_107700, CPAR2_107720, CPAR2_107840, CPAR2_108070, CPAR2_108120, CPAR2_108140, CPAR2_108170, CPAR2_108180, CPAR2_108210, CPAR2_108220, CPAR2_108230, CPAR2_108280, CPAR2_108320, CPAR2_108330, CPAR2_108340, CPAR2_108350, CPAR2_108360, CPAR2_108370,
CPAR2_108380, CPAR2_108520, CPAR2_108530, CPAR2_108540, CPAR2_108610, CPAR2_108640, CPAR2_108690, CPAR2_108700, CPAR2_108720, CPAR2_108790, CPAR2_108890, CPAR2_108910, CPAR2_108940, CPAR2_108960, CPAR2_109010, CPAR2_109120, CPAR2_109140, CPAR2_109220, CPAR2_109230, CPAR2_109280, CPAR2_109310, CPAR2_109380, CPAR2_109400, CPAR2_109460, CPAR2_109490,
CPAR2_109500, CPAR2_109545, CPAR2_109550, CPAR2_109560, CPAR2_109600, CPAR2_109610, CPAR2_109640, CPAR2_109680, CPAR2_109690, CPAR2_109710, CPAR2_109720, CPAR2_109750, CPAR2_109760, CPAR2_109770, CPAR2_109780, CPAR2_109800, CPAR2_109810, CPAR2_109830, CPAR2_109840, CPAR2_109850, CPAR2_109920, CPAR2_109930, CPAR2_110030, CPAR2_110060, CPAR2_110090,
CPAR2_110150, CPAR2_110240, CPAR2_110300, CPAR2_110320, CPAR2_110360, CPAR2_110370, CPAR2_110400, CPAR2_110420, CPAR2_110430, CPAR2_110440, CPAR2_200120, CPAR2_200150, CPAR2_200200, CPAR2_200280, CPAR2_200420, CPAR2_200430, CPAR2_200490, CPAR2_200520, CPAR2_200580, CPAR2_200610, CPAR2_200640, CPAR2_200660, CPAR2_200760, UGA3, CPAR2_200840,
CPAR2_200870, CPAR2_200890, CPAR2_200900, CPAR2_200970, CPAR2_201020, CPAR2_201030, CPAR2_201070, CPAR2_201080, CPAR2_201090, CPAR2_201130, CPAR2_201160, CPAR2_201170, CPAR2_201180, CPAR2_201190, CPAR2_201200, CPAR2_201210, CPAR2_201240, CPAR2_201270, CPAR2_201290, CPAR2_201350, CPAR2_201410, CPAR2_201440, CPAR2_201550, CPAR2_201740, CPAR2_201810,
CPAR2_201850, CPAR2_201860, CPAR2_201870, CPAR2_201910, CPAR2_201940, CPAR2_201960, CPAR2_201980, CPAR2_201990, CPAR2_202090, CPAR2_202110, CPAR2_202120, CPAR2_202130, CPAR2_202190, CPAR2_202230, CPAR2_202250, CPAR2_202280, CPAR2_202300, CPAR2_202360, CPAR2_202420, CPAR2_202460, CPAR2_202470, CPAR2_202480, CPAR2_202530, CPAR2_202580, CPAR2_202600,
CPAR2_202640, CPAR2_202650, CPAR2_202710, CPAR2_202760, CPAR2_202780, CPAR2_202860, CPAR2_202890, CPAR2_202900, CPAR2_202920, CPAR2_202940, CPAR2_203070, CPAR2_203160, CPAR2_203170, CPAR2_203230, CPAR2_203290, CPAR2_203320, CPAR2_203420, CPAR2_203430, CPAR2_203440, CPAR2_203450, CPAR2_203470, CPAR2_203490, CPAR2_203510, GND1, CPAR2_203540,
CPAR2_203550, CPAR2_203560, CPAR2_203740, CPAR2_203760, CPAR2_203850, CPAR2_203860, CPAR2_203870, CPAR2_203880, CPAR2_203890, CPAR2_203910, CPAR2_204050, CPAR2_204100, CPAR2_204150, CPAR2_204160, CPAR2_204170, CPAR2_204180, CPAR2_204210, CPAR2_204220, CPAR2_204260, CPAR2_204330, CPAR2_204420, CPAR2_204430, CPAR2_204440, CPAR2_204450, CPAR2_204520,
CPAR2_204550, CPAR2_204610, CPAR2_204740, CPAR2_204770, CPAR2_204800, CPAR2_204890, CPAR2_204900, CPAR2_204950, CPAR2_204960, CPAR2_204970, CPAR2_204980, CPAR2_204990, CPAR2_205000, CPAR2_205010, CPAR2_205020, CPAR2_205100, CPAR2_205120, CPAR2_205340, CPAR2_205350, CPAR2_205370, CPAR2_205470, CPAR2_205500, CPAR2_205520, CPAR2_205540, CPAR2_205680,
CPAR2_205690, CPAR2_205720, CPAR2_205730, CPAR2_205780, CPAR2_205790, CPAR2_205800, CPAR2_205820, CPAR2_205830, CPAR2_205840, CPAR2_205930, CPAR2_205950, CPAR2_205960, CPAR2_205980, CPAR2_206020, CPAR2_206030, CPAR2_206040, CPAR2_206110, CPAR2_206120, CPAR2_206130, CPAR2_206250, CPAR2_206320, CPAR2_206360, CPAR2_206390, CPAR2_206410, CPAR2_206480,
CPAR2_206490, CPAR2_206560, CPAR2_206580, CPAR2_206600, CPAR2_206620, CPAR2_206630, CPAR2_206640, CPAR2_206720, CPAR2_206730, CPAR2_206750, CPAR2_206910, CPAR2_206920, CPAR2_206990, CPAR2_207000, CPAR2_207040, CPAR2_207050, CPAR2_207090, CPAR2_207130, CPAR2_207210, CPAR2_207250, CPAR2_207260, CPAR2_207270, CPAR2_207300, CPAR2_207340, CPAR2_207350,
CPAR2_207380, CPAR2_207390, CPAR2_207480, CPAR2_207540, CPAR2_207580, CPAR2_207590, CPAR2_207730, CPAR2_207790, CPAR2_207820, CPAR2_207830, CPAR2_207840, CPAR2_207850, CPAR2_207870, CPAR2_207890, CPAR2_207950, CPAR2_208020, CPAR2_208030, CPAR2_208040, CPAR2_208070, CPAR2_208080, CPAR2_208150, CPAR2_208240, CPAR2_208360, CPAR2_208400, CPAR2_208410,
CPAR2_208420, CPAR2_208430, CPAR2_208490, CPAR2_208520, CPAR2_208530, CPAR2_208590, CPAR2_208670, CPAR2_208760, CPAR2_208850, CPAR2_208870, CPAR2_208880, CPAR2_208900, CPAR2_208920, CPAR2_208940, CPAR2_208960, CPAR2_209100, CPAR2_209210, CPAR2_209220, CPAR2_209240, CPAR2_209290, CPAR2_209330, CPAR2_209340, CPAR2_209400, CPAR2_209430, CPAR2_209440,
CPAR2_209460, CPAR2_209470, CPAR2_209520, CPAR2_209700, CPAR2_209740, CPAR2_209750, CPAR2_209770, CPAR2_209780, CPAR2_209790, CPAR2_209810, CPAR2_209820, CPAR2_209830, CPAR2_209840, CPAR2_209850, CPAR2_209860, CPAR2_209870, CPAR2_209880, CPAR2_209920, CPAR2_209930, CPAR2_209950, CPAR2_209960, CPAR2_210080, CPAR2_210140, CPAR2_210230, CPAR2_210350,
CPAR2_210390, CPAR2_210400, CPAR2_210410, CPAR2_210420, CPAR2_210450, CPAR2_210500, CPAR2_210510, CPAR2_210570, CPAR2_210580, CPAR2_210590, CPAR2_210650, CPAR2_210670, CPAR2_210680, CPAR2_210730, CPAR2_210740, CPAR2_210780, CPAR2_210820, CPAR2_210830, CPAR2_210880, CPAR2_210920, CPAR2_210960, CPAR2_211020, CPAR2_211040, CPAR2_211060, CPAR2_211120,
CPAR2_211130, CPAR2_211160, CPAR2_211180, CPAR2_211190, CPAR2_211230, CPAR2_211260, CPAR2_211270, CPAR2_211280, CPAR2_211410, CPAR2_211450, CPAR2_211480, CPAR2_211490, CPAR2_211530, CPAR2_211560, CPAR2_211630, CPAR2_211640, CPAR2_211700, CPAR2_211730, CPAR2_211790, CPAR2_211810, CPAR2_211820, CPAR2_211830, CPAR2_211850, CPAR2_211870, CPAR2_211880,
CPAR2_211900, CPAR2_212080, CPAR2_212120, CPAR2_212130, CPAR2_212150, CPAR2_212180, CPAR2_212220, CPAR2_212230, CPAR2_212240, CPAR2_212260, CPAR2_212270, CPAR2_212280, CPAR2_212360, CPAR2_212520, CPAR2_212530, CPAR2_212540, CPAR2_212600, CPAR2_212620, CPAR2_212630, CPAR2_212640, CPAR2_212690, CPAR2_212700, CPAR2_212760, CPAR2_212800, CPAR2_212830,
CPAR2_212850, CPAR2_212860, CPAR2_212870, CPAR2_212880, CPAR2_212960, CPAR2_212990, CPAR2_213000, CPAR2_213040, CPAR2_213060, CPAR2_213200, CPAR2_213230, CPAR2_213250, CPAR2_213280, CPAR2_213300, CPAR2_213330, CPAR2_213360, CPAR2_213380, CPAR2_213430, CPAR2_213490, CPAR2_213530, CPAR2_213540, CPAR2_213550, CPAR2_213590, CPAR2_213600, CPAR2_213630,
CPAR2_213670, CPAR2_213730, CPAR2_213740, CPAR2_213760, CPAR2_213780, CPAR2_213810, CPAR2_213840, CPAR2_213850, CPAR2_213860, CPAR2_213870, CPAR2_213930, CPAR2_213970, CPAR2_213980, CPAR2_214010, CPAR2_214020, CPAR2_214080, CPAR2_214110, CPAR2_214120, CPAR2_214130, CPAR2_214140, CPAR2_214150, CPAR2_214160, CPAR2_300020, CPAR2_300030, CPAR2_300040,
CPAR2_300050, CPAR2_300060, CPAR2_300070, CPAR2_300140, CPAR2_300190, CPAR2_300310, CPAR2_300320, CPAR2_300330, CPAR2_300390, CPAR2_300410, CPAR2_300510, CPAR2_300520, CPAR2_300530, CPAR2_300540, CPAR2_300550, CPAR2_300560, CPAR2_300570, CPAR2_300600, CPAR2_300610, CPAR2_300640, CPAR2_300670, CPAR2_300700, CPAR2_300730, CPAR2_300740, CPAR2_300750,
CPAR2_300760, CPAR2_300780, CPAR2_300790, CPAR2_300890, CPAR2_300930, CPAR2_301000, CPAR2_301020, CPAR2_301100, CPAR2_301110, CPAR2_301120, CPAR2_301140, CPAR2_301150, CPAR2_301160, CPAR2_301170, CPAR2_301190, CPAR2_301200, CPAR2_301290, CPAR2_301380, CPAR2_301390, CPAR2_301400, CPAR2_301410, CPAR2_301430, CPAR2_301460, CPAR2_301480, CPAR2_301490,
CPAR2_301530, SSR1, CPAR2_301620, CPAR2_301630, CPAR2_301660, CPAR2_301730, CPAR2_301960, CPAR2_302000, CPAR2_302010, CPAR2_302050, CPAR2_302120, CPAR2_302130, CPAR2_302170, CPAR2_302280, CPAR2_302370, CPAR2_302400, CPAR2_302460, CPAR2_302510, CPAR2_302555, CPAR2_302570, CPAR2_302640, CPAR2_302670, CPAR2_302700, CPAR2_302730, CPAR2_302750,
CPAR2_302780, CPAR2_302790, CPAR2_302800, CPAR2_302840, CPAR2_302880, CPAR2_302890, CPAR2_302920, CPAR2_302940, CPAR2_302950, CPAR2_303010, CPAR2_303070, CPAR2_303110, CPAR2_303120, CPAR2_303160, CPAR2_303280, CPAR2_303290, CPAR2_303310, CPAR2_303320, CPAR2_303330, CPAR2_303410, CPAR2_303530, CPAR2_303540, CPAR2_303570, CPAR2_303650, CPAR2_303720,
CPAR2_303760, CPAR2_303900, CPAR2_303910, CPAR2_303950, CPAR2_303970, CPAR2_303980, CPAR2_304050, CPAR2_304060, CPAR2_304110, CPAR2_304330, CPAR2_400010, CPAR2_400030, CPAR2_400070, CPAR2_400080, CPAR2_400090, CPAR2_400100, CPAR2_400130, CPAR2_400180, CPAR2_400190, CPAR2_400220, CPAR2_400230, CPAR2_400290, CPAR2_400300, CPAR2_400420, CPAR2_400440,
CPAR2_400470, CPAR2_400560, CPAR2_400570, CPAR2_400580, CPAR2_400590, CPAR2_400630, CPAR2_400650, CPAR2_400770, CPAR2_400790, CPAR2_400890, CPAR2_400960, CPAR2_400970, CPAR2_400990, CPAR2_401020, CPAR2_401050, CPAR2_401090, CPAR2_401110, CPAR2_401220, CPAR2_401230, CPAR2_401250, CPAR2_401260, CPAR2_401270, CPAR2_401280, CPAR2_401300, CPAR2_401330,
CPAR2_401420, CPAR2_401470, CPAR2_401500, CPAR2_401540, CPAR2_401550, CPAR2_401640, CPAR2_401650, CPAR2_401660, CPAR2_401680, CPAR2_401820, CPAR2_401830, CPAR2_401890, CPAR2_401930, CPAR2_401980, CPAR2_401990, CPAR2_402030, CPAR2_402050, CPAR2_402080, CPAR2_402200, CPAR2_402210, CPAR2_402220, CPAR2_402270, CPAR2_402300, CPAR2_402330, CPAR2_402400,
CPAR2_402410, CPAR2_402430, CPAR2_402510, CPAR2_402520, CPAR2_402560, CPAR2_402570, CPAR2_402600, CPAR2_402640, CPAR2_402700, CPAR2_402710, CPAR2_402760, CPAR2_402860, CPAR2_402890, CPAR2_402900, RBT51, CPAR2_402970, CPAR2_402990, CPAR2_403000, CPAR2_403080, CPAR2_403140, CPAR2_403150, CPAR2_403160, CPAR2_403170, CPAR2_403210, CPAR2_403220,
CPAR2_403340, CPAR2_403350, CPAR2_403390, CPAR2_403410, CPAR2_403420, CPAR2_403430, CPAR2_403440, CPAR2_403470, CPAR2_403550, CPAR2_403580, CPAR2_403600, CPAR2_403610, CPAR2_403620, CPAR2_403640, CPAR2_403670, CPAR2_403810, CPAR2_403820, CPAR2_403850, CPAR2_403890, CPAR2_403990, CPAR2_404040, CPAR2_404050, CPAR2_404070, CPAR2_404100, CPAR2_404190,
CPAR2_404200, CPAR2_404210, CPAR2_404230, CPAR2_404240, CPAR2_404260, CPAR2_404280, CPAR2_404300, CPAR2_404370, CPAR2_404380, CPAR2_404420, CPAR2_404500, CPAR2_404550, CPAR2_404660, CPAR2_404710, ALS6, CPAR2_404820, CPAR2_404830, CPAR2_404840, CPAR2_404850, CPAR2_404870, CPAR2_404880, CPAR2_404920, CPAR2_404940, CPAR2_404950, CPAR2_405100,
CPAR2_405130, CPAR2_405150, CPAR2_405180, CPAR2_405210, CPAR2_405260, CPAR2_405280, CPAR2_405320, CPAR2_405340, CPAR2_405400, CPAR2_405460, CPAR2_405470, CPAR2_405480, CPAR2_405490, CPAR2_405500, NCE102, CPAR2_405520, CPAR2_405530, CPAR2_405550, CPAR2_405690, CPAR2_405695, CPAR2_405720, CPAR2_405760, CPAR2_405780, CPAR2_405800, CPAR2_405810,
CPAR2_405830, CPAR2_405840, CPAR2_406100, CPAR2_406120, CPAR2_406210, CPAR2_406220, CPAR2_406230, CPAR2_406250, CPAR2_406290, CPAR2_406300, CPAR2_406360, CPAR2_406380, CPAR2_406390, CPAR2_406430, OSC1, CPAR2_406460, CPAR2_406480, CPAR2_406510, CPAR2_406540, CPAR2_406570, CPAR2_406600, CPAR2_406690, CPAR2_406710, CPAR2_406800, CPAR2_406810,
CPAR2_406820, CPAR2_406830, CPAR2_406840, CPAR2_406910, CPAR2_406950, CPAR2_406970, CPAR2_407080, CPAR2_407250, CPAR2_407260, CPAR2_407270, CPAR2_407290, CPAR2_407300, CPAR2_407310, CPAR2_407450, CPAR2_407560, CPAR2_407680, CPAR2_407750, CPAR2_407860, CPAR2_407870, CPAR2_407900, CPAR2_407920, CPAR2_407930, CPAR2_407950, CPAR2_407970, CPAR2_407980,
CPAR2_407990, CPAR2_500020, CPAR2_500070, CPAR2_500150, CPAR2_500170, CPAR2_500190, CPAR2_500240, CPAR2_500320, CPAR2_500330, CPAR2_500360, CPAR2_500480, CPAR2_500490, CPAR2_500500, CPAR2_500550, CPAR2_500570, CPAR2_500580, CPAR2_500610, CPAR2_500700, CPAR2_500760, CPAR2_500820, CPAR2_500850, CPAR2_500870, CPAR2_500880, CPAR2_500950, CPAR2_500960,
CPAR2_501070, CPAR2_501190, CPAR2_501240, CPAR2_501250, CPAR2_501260, CPAR2_501270, CPAR2_501350, CPAR2_501370, CPAR2_501450, CPAR2_501480, CPAR2_501490, CPAR2_501500, CPAR2_501510, CPAR2_501520, CPAR2_501620, CPAR2_501740, CPAR2_501750, CPAR2_501845, CPAR2_501850, CPAR2_501890, CPAR2_502030, CHT21, CPAR2_502250, CPAR2_502270, CPAR2_502310,
CPAR2_502320, CPAR2_502340, CPAR2_502370, CPAR2_502590, CPAR2_502600, CPAR2_502740, CPAR2_502750, CPAR2_502790, CPAR2_502820, CPAR2_502830, CPAR2_502870, CPAR2_502920, CPAR2_503040, CPAR2_503080, CPAR2_503090, CPAR2_503120, CPAR2_503210, CPAR2_503260, CPAR2_503280, CPAR2_503310, CPAR2_503350, CPAR2_503410, CPAR2_503420, CPAR2_503440, CPAR2_503580,
CPAR2_503690, CPAR2_503720, CPAR2_503800, CPAR2_503820, CPAR2_503830, CPAR2_503860, CPAR2_503980, CPAR2_504040, CPAR2_504050, CPAR2_504080, CPAR2_504090, CPAR2_504100, CPAR2_504110, CPAR2_504120, CPAR2_504130, CPAR2_504180, CPAR2_504220, CPAR2_600020, CPAR2_600130, CPAR2_600150, CPAR2_600160, CPAR2_600170, CPAR2_600190, CPAR2_600250, CPAR2_600260,
CPAR2_600270, CPAR2_600280, CPAR2_600330, CPAR2_600370, CPAR2_600400, CPAR2_600420, CPAR2_600480, CPAR2_600500, CPAR2_600510, CPAR2_600530, CPAR2_600560, CPAR2_600650, CPAR2_600710, CPAR2_600740, CPAR2_600750, CPAR2_600770, CPAR2_600820, CPAR2_600830, CPAR2_600870, CPAR2_600930, CPAR2_600940, CPAR2_600950, CPAR2_600960, CPAR2_600970, CPAR2_600980,
CPAR2_601000, CPAR2_601040, ARR3, CPAR2_601080, CPAR2_601120, CPAR2_601130, CPAR2_601140, CPAR2_601170, CPAR2_601180, CPAR2_601210, CPAR2_601220, CPAR2_601230, CPAR2_601260, CPAR2_601270, CPAR2_601280, CPAR2_601360, CPAR2_601430, CPAR2_601530, CPAR2_601610, CPAR2_601620, CPAR2_601680, CPAR2_601780, CPAR2_601790, CPAR2_601900, CPAR2_601930,
CPAR2_601960, CPAR2_601970, CPAR2_602050, CPAR2_602120, CPAR2_602135, CPAR2_602210, CPAR2_602260, CPAR2_602270, CPAR2_602310, CPAR2_602320, CPAR2_602330, CPAR2_602350, CPAR2_602370, CPAR2_602420, CPAR2_602440, CPAR2_602500, CPAR2_602510, CPAR2_602520, CPAR2_602540, CPAR2_602560, CPAR2_602590, CPAR2_602620, CPAR2_602630, CPAR2_602660, CPAR2_602670,
CPAR2_602680, CPAR2_602700, CPAR2_602710, CPAR2_602730, CPAR2_602740, CPAR2_602750, CPAR2_602760, CPAR2_602810, CPAR2_602900, CPAR2_602910, CPAR2_602940, CPAR2_602950, CPAR2_602960, CPAR2_602970, CPAR2_602990, CPAR2_603030, CPAR2_603080, CPAR2_603100, CPAR2_603130, CPAR2_603300, CPAR2_603310, CPAR2_603320, CPAR2_603350, CPAR2_603400, CPAR2_603420,
CPAR2_603430, CPAR2_603440, CPAR2_603450, CPAR2_603460, CPAR2_603530, CPAR2_603560, CPAR2_603680, CPAR2_700010, CPAR2_700020, CPAR2_700040, CPAR2_700050, CPAR2_700070, CPAR2_700120, CPAR2_700160, CPAR2_700180, CPAR2_700190, CPAR2_700210, CPAR2_700250, CPAR2_700290, CPAR2_700300, CPAR2_700310, CPAR2_700320, CPAR2_700350, CPAR2_700360, CPAR2_700370,
